GRN (Homo sapiens): relations recorded in Comparative Toxicogenomics Database
Gene-to-gene relations here were derived automatically, often by joining two papers through a shared chemical. They need not mean that one gene acts on the other.

GRN has its expression controlled by CDKN1A; FGF2 [PMID 37664457].
GRN is affected by (+)-catechin [PMID 15465739]; (-)-epigallocatechin 3-gallate [PMID 20706672]; 17beta-estradiol [PMID 11813992, 19484750, 30077407]; 2,3,7,8-tetrachlorodibenzodioxine [PMID 15034205, 19684285, 26290441]; 2-methylcholine [PMID 21179406]; Arsenic Trioxide [PMID 25555879]; FR900359 [PMID 37730182]; Flavonoids analog [PMID 15465739]; L-ascorbic acid [PMID 25555879]; N(alpha)-methyl-L-tryptophan [PMID 31054353]; Osajin [PMID 20706672]; Pomiferin [PMID 20706672]; Resveratrol [PMID 19167446, 20706672]; Selenium [PMID 19244175]; T-2 toxin [PMID 31863870]; Vitamin E [PMID 19244175]; acrolein [PMID 32699268, 32845096]; acrylamide [PMID 32763439]; aflatoxin B1 [PMID 21641981]; all-trans-retinoic acid [PMID 15498508, 16054129, 16873554, 33167477]; alpha-pinene [PMID 32699268]; benzo[a]pyrene [PMID 27901495]; benzo[a]pyrene diol epoxide I [PMID 20382639]; bisphenol A [PMID 25181051, 29275510, 32156529, 37567409]; butan-1-ol [PMID 29432896].
GRN is affected by carmustine [PMID 15980968]; chlorogenic acid [PMID 20706672]; chloropicrin [PMID 26352163, 28476498]; cisplatin [PMID 21151649, 21858171, 27392435, 27594783]; cobalt dichloride [PMID 19376846, 22079246]; copper(II) oxide [PMID 22077320]; coumestrol [PMID 19167446]; cycloheximide [PMID 19684285]; cyclosporin A [PMID 22147139, 25562108]; deguelin [PMID 33512557]; dimethyl sulfoxide [PMID 16873554]; doxorubicin [PMID 29803840]; ethyl methanesulfonate [PMID 23649840]; formaldehyde [PMID 23649840]; ivermectin [PMID 32959892]; lithium chloride [PMID 23527032]; menadione [PMID 20044591]; methyl methanesulfonate [PMID 23649840]; ozone [PMID 32699268, 32845096, 35430440]; paracetamol [PMID 22230336, 25704631, 33387578]; perfluorooctanoic acid [PMID 26879310]; phorbol 13-acetate 12-myristate [PMID 16873554]; pinostrobin [PMID 37777166]; piroxicam [PMID 21858171]; polyphenol [PMID 15465739].
GRN is affected by sodium arsenite [PMID 28589171]; sulindac [PMID 15190207]; sulindac sulfide [PMID 16184548]; tamibarotene [PMID 15498508]; urethane [PMID 28818685]; valproic acid [PMID 15901671, 19101580, 20546886, 21427059, 23179753, 25979313 and 3 more]; volatile organic compound [PMID 32699268]; vorinostat [PMID 21454553].